AMP biosynthesis via salvage pathway in Rickettsia peacockii (strain Rustic)

Class: Purine metabolism

Sub-pathway: AMP from ADP
Step 1 of 1: Adenylate kinase, gene adk (RPR_06125), UniProt C4K2F8, EC 2.7.4.3
  AMP + ATP = 2 ADP [RHEA:12973]
  Location: Cytoplasm
  Function: Catalyzes the reversible transfer of the terminal phosphate group between ATP and AMP. Plays an important role in cellular energy homeostasis and in adenine nucleotide metabolism.
  Evidence for the pathway: by sequence model
